Reaction: a 3-demethylubiquinol (MNXM1088778) + S-adenosyl-L-methionine (MNXM1363767) = a ubiquinol (MNXM1088978) + S-adenosyl-L-homocysteine (MNXM1102167)
Not balanced or not checked.
Compounds:
- a 3-demethylubiquinol (MNXM1088778; rheaP:10914)
- S-adenosyl-L-methionine (MNXM1363767; chebi:59789), C15H23N6O5S, charge 1, SMILES C[S+](CC[C@H]([NH3+])C(=O)[O-])C[C@H]1O[C@@H](N2C=NC3=C2N=CN=C3N)[C@H](O)[C@@H]1O
- a ubiquinol (MNXM1088978; rheaP:9566)
- S-adenosyl-L-homocysteine (MNXM1102167; chebi:57856), C14H20N6O5S, charge 0, SMILES NC1=NC=NC2=C1N=CN2[C@@H]1O[C@H](CSCC[C@H]([NH3+])C(=O)[O-])[C@@H](O)[C@H]1O

The same reaction in each source database:
- Rhea: a 3-demethylubiquinol + S-adenosyl-L-methionine = a ubiquinol + S-adenosyl-L-homocysteine + H(+)

Names: 3-demethylubiquinol 3-O-methyltransferase
EC numbers: 2.1.1.64 (3-demethylubiquinol 3-O-methyltransferase)
Source identifiers: Rhea 44380
MetaNetX MNXR168505
